Differentiation of naive CD4+ T cells to T helper 1 cells (Th1 cells)

Organism: Homo sapiens
Source: Reactome R-HSA-9942503; GO: T-helper 1 cell differentiation (GO:0045063)

A conjunction of signaling from the T cell receptor, Interferon gamma (IFNG), and Interleukin-12 (IL12) induces the differentiation of T helper 1 cells (Th1) by activating the master regulator TBX21 (T-bet). Expression of TBX21 (T-bet) occurs in two phases. The first phase is dependent on IFNG acting via STAT1 and the T cell receptor acting via calcium, calcineurin, and NFATC1 (inferred from mouse homologs in Zhong et al. 2025). During the first phase, TBX21 activates expression of IL21RB2, a subunit of the receptor for IL12 (inferred from mouse homologs in Mullen et al. 2001, Afkarian et al. 2002, Schulz et al. 2009, Zhu et al. 2012). The second phase is dependent on IL12 acting via IL21RB2 and STAT4 (Inferred from mouse cells in Schulz et al. 2009, Wei et al. 2010, Zhu et al. 2012, Fang et al. 2022).
TBX21 with RUNX3 then enhances expression of IFNG (inferred from mouse homologs in Szabo et al. 2000, Mullen et al. 2001, Hatton et al. 2006, Djuretic et al. 2007, Jenner et al. 2009, Zhu et al. 2012), thereby creating a positive feedback loop that maintains TBX21 expression. TBX21 also binds the transcription factor RUNX1 and prevents RUNX1 from activating expression of RORC, an activator of Th17 differentiation (inferred from mouse homologs in Lazarevic et al. 2011). TBX21 also represses expression of IL4, an activator of Th2 differentiation (Jenner et al. 2009, and inferred from mouse homologs in Zhu et al. 2012). Thus, TBX21 restricts naive CD4+ T cells to the Th1 fate.
TBX21 then directly activates expression of Th1 regulators and cell markers, including C-X-C chemokine receptor type 3 (CXCR3) (inferred from mouse homologs in Szabo et al. 2000, Lord et al. 2005, Zhu et al. 2012, Gökmen et al. 2013), Tumor necrosis factor (TNF, TNFA) (Jenner et al. 2009, and inferred from mouse homologs in Zhu et al. 2012), C-C motif chemokine 3 (CCL3) (Jenner et al. 2009, and inferred from mouse homologs in supplement-02 of Zhu et al. 2012). TBX21 also upregulates expression of Protein‑tyrosine sulfotransferase 2 (TPST2) (inferred from mouse homologs in Lord et al. 2005), which is linked to the ability of Th1 cells to migrate and access inflamed skin (Pritchard et al. 2019).
Evidence (PubMed): 17195845, 24249732, 30846856, 11397944, 10761931, 39984734, 19805038, 21151104, 16014561, 12006974, 20620946, 19409816, 23041064, 35381213, 17070076

Part of: Differentiation of T cells

Steps in order:

Step 1. p-STAT1 and NFATC1 bind the TBX21 gene
Inputs: p-S257-NFATC1 + p-STAT1 homodimer + TBX21 gene
Outputs: p-STAT1:NFATC1:TBX21 gene
Location: nucleoplasm
STAT1 and NFATC1 bind the conserved noncoding region 12 (CSR 12) of the TBX21 (T-bet) gene (inferred from mouse homologs in Zhong et al. 2025). TBX21 expression is initiated by IFNG signaling via STAT1 (inferred from mouse homologs in Lighvani et al. 2001, Afkarian et al. 2002) phosphorylated on serine 727 (inferred from the mouse homolog in Maldonado et al. 2009) and by TCR signaling via STIM1, calcium signaling, and NFATC1 (inferred from mouse homologs in Zhong et al. 2025). TBX21 then activates expression of the IL21 receptor subunit IL21RB2, allowing maintenance of TBX21 expression by IL21 acting via IL21RB2 and STAT4.
Where:
  p-S257-NFATC1: with O-phospho-L-serine at 257
  p-STAT1 homodimer = complex of 2 p-STAT1-alpha {O4'-phospho-L-tyrosine at 701, O-phospho-L-serine at 727}
  p-STAT1:NFATC1:TBX21 gene = complex of p-S257-NFATC1, p-STAT1 homodimer, TBX21 gene
Evidence (PubMed): 12006974, 39984734, 11752460, 19349465
Follows, from another pathway: Translocation of CaN:CaM:NFAT to nucleus (in FCERI mediated Ca+2 mobilization); Translocation of STAT1 dimer to nucleus (in Interferon gamma signaling)
Leads to: step 3, step 2

Step 2. STAT4 binds the TBX21 (T-bet) gene
Inputs: p-STAT1:NFATC1:TBX21 gene + 2xp-Y693-STAT4
Outputs: p-Y693-STAT4 dimer:p-STAT1 dimer:NFATC1:TBX21 gene
Location: nucleoplasm
STAT4 binds to the enhancer and intron of the TBX21 gene. STAT4 binding requires the presence of IL12, which signals via IL12RB1:IL12RB2 and results in phosphorylated STAT4 dimers (inferred from mouse homologs in Schulz et al. 2009, Wei et al. 2010, Zhu et al. 2012, Fang et al. 2022).
Where:
  2xp-Y693-STAT4 = complex of 2 p-Y693-STAT4
  p-Y693-STAT4: with O4'-phospho-L-tyrosine at 693
  p-Y693-STAT4 dimer:p-STAT1 dimer:NFATC1:TBX21 gene = complex of p-S257-NFATC1, p-STAT1 homodimer, TBX21 gene, 2xp-Y693-STAT4
Evidence (PubMed): 20620946, 19409816, 23041064, 35381213
Follows, from another pathway: p-Y693-STAT4 dimer translocates to the nucleus (in Interleukin-12 signaling)
Leads to: step 3

Step 3. STAT proteins and NFATC1 positively regulate expression of TBX21 during differentiation of T helper 1 cells (Th1 cells)
Inputs: TBX21 gene
Outputs: TBX21
Location: nucleoplasm
Activators (+): p-STAT1:NFATC1:TBX21 gene (active unit: p-STAT1 homodimer, p-S257-NFATC1) | p-Y693-STAT4 dimer:p-STAT1 dimer:NFATC1:TBX21 gene (active unit: 2xp-Y693-STAT4)
The initial phase of TBX21 expression in naive CD4+ T cells cells is activated by STAT1 dimers phosphorylated on serine-727 that result from IFNG signaling (inferred from mouse homologs in Lighvani et al. 2001, Afkarian et al. 2002, Maldonado et al. 2009) and NFATC1 that result from T cell receptor (TCR) signaling (inferred from mouse homologs in Zhong et al. 2025). A second phase of expression occurs after cessation of TCR signaling and is activated by IL12 acting via IL12RB2 and STAT4 (inferred from mouse cells in Schulz et al. 2009).
Evidence (PubMed): 12006974, 19409816, 39984734, 11752460, 19349465
Leads to: step 10, step 8, step 14, step 6, step 12, step 4, step 16, step 15

Step 4. TBX21 binds the IL12RB2 gene
Inputs: IL12RB2 gene + TBX21
Outputs: TBX21:IL12RB2 gene
Location: nucleoplasm
TBX21 (T-bet) binds the promoter and an intron of the IL12RB2 gene (Kanhere et al. 2012, Henderson et al. 2021, and inferred from mouse homologs in Zhu et al. 2012).
Where:
  TBX21:IL12RB2 gene = complex of IL12RB2 gene, TBX21
Evidence (PubMed): 23041064, 23232398, 34531288
Leads to: step 5

Step 5. TBX21 positively regulates expression of IL12RB2
Inputs: IL12RB2 gene [nucleoplasm]
Outputs: IL12RB2 [plasma membrane]
Activators (+): TBX21:IL12RB2 gene [nucleoplasm] (active unit: TBX21)
Negative regulators: p-S257-NFATC1 [nucleoplasm]
TBX21 binds the IL12RB2 gene, which encodes a subunit of the IL12 receptor, and activates its expression (Kanhere et al. 2012, and inferred from mouse homologs in Mullen et al. 2001, Afkarian et al. 2002, Schulz et al. 2009, Zhu et al. 2012). TCR signaling and IFNG signaling activate the first phase of TBX21 expression during which IL21RB2 expression is initially repressed by TCR signaling via NFATC1 (inferred from mouse homologs in Schulz et al. 2009). After TCR signaling ceases, TBX21 activates expression of IL12RB2, which participates in a second phase of TBX21 expression that is maintained by IL12 signaling via IL12RB2 and STAT4 (inferred from mouse homologs in Schulz et al. 2009, Zhong et al. 2025).
Evidence (PubMed): 12006974, 11397944, 19409816, 23041064, 39984734, 23232398
Leads on, in another pathway, to: IL12RB2 binds JAK2 (in Interleukin-12 signaling)

Step 6. TBX21 binds the Tumor necrosis factor (TNF) gene
Inputs: TBX21 + TNF gene
Outputs: TBX21:TNF gene
Location: nucleoplasm
In T helper 1 cells (Th1 cells), TBX21 binds the super enhancer of the tumor necrosis factor alpha (TNF-alpha, TNF) gene (Jenner et al. 2009, Henderson et al. 2021) and upregulates expression (Jenner et al. 2009).
Where:
  TBX21:TNF gene = complex of TBX21, TNF gene
Evidence (PubMed): 19805038, 34531288
Leads to: step 7

Step 7. TBX21 positively regulates expression of Tumor necrosis factor (TNF)
Inputs: TNF gene [nucleoplasm]
Outputs: TNF-a [plasma membrane]
Activators (+): TBX21:TNF gene [nucleoplasm] (active unit: TBX21)
In T helper 1 cells (Th1 cells), TBX21 upregulates expression of the pro-inflammatory cytokine Tumor necrosis factor (TNF) (Jenner et al. 2009, Henderson et al. 2021).
Evidence (PubMed): 19805038, 34531288

Step 8. TBX21 binds the C-X-C chemokine receptor type 3 (CXCR3) gene
Inputs: TBX21 + CXCR3 gene
Outputs: TBX21:CXCR3 gene
Location: nucleoplasm
TBX21 binds the promoter of the C‑X‑C chemokine receptor type 3 (CXCR3) gene (Kanhere et al. 2012, inferred from human B cells in Beima et al. 2006, and inferred from mouse homologs). In mice, Tbx21 binds the 5′ enhancer of Cxcr3, about 3 kb upstream of the Cxcr3 transcription start site (Zhu et al. 2012). Without T-bet, H3K4me1 modification is reduced around this binding site (Zhu et al. 2012).
Where:
  TBX21:CXCR3 gene = complex of TBX21, CXCR3 gene
Evidence (PubMed): 23041064, 16473879, 23232398, 34531288
Leads to: step 9

Step 9. TBX21 positively regulates expression of C-X-C chemokine receptor type 3 (CXCR3)
Inputs: CXCR3 gene [nucleoplasm]
Outputs: CXCR3 [plasma membrane]
Activators (+): TBX21:CXCR3 gene [nucleoplasm] (active unit: TBX21)
TBX21 directly upregulates expression of the chemokine receptor CXCR3 in T helper 1 cells (Th1 cells) (inferred from mouse homologs in Szabo et al. 2000, Lord et al. 2005, Zhu et al. 2012). T-bet binds to the 5′ enhancer of the Cxcr3, and without T-bet, H3K4me1 modification is reduced around this binding site (Zhu et al. 2012). Human Th1 cells preferentially express CXCR3 and CCR5 chemokine receptors (Bonecchi et al. 1998). CXCR3 binds three chemokines that are induced by type I interferons: CXCL9 (MIG), CXCL10 (IP‑10), and CXCL11 (I‑TAC) (reviewed in Chu et al. 2023, Rubinstein et al. 2024) to induce the migration of Th1 cells into inflammatory sites (reviewed in Groom and Luster 2011, Zhang et al. 2014).
Evidence (PubMed): 25261203, 39206903, 21376175, 9419219, 10761931, 23041064, 37760825, 21255008, 16014561

Step 10. TBX21 binds the C-C motif chemokine 3 (CCL3) gene
Inputs: TBX21 + CCL3 gene
Outputs: TBX21:CCL3 gene
Location: nucleoplasm
TBX21 binds the upstream promoter and a more distal upstream element of the CCL3 gene in T helper 1 cells (Th1 cells) (Beima et al. 2006, Jenner et al. 2009, Henderson et al. 2021, and inferred from mouse cells in Gökmen et al. 2013).
Where:
  TBX21:CCL3 gene = complex of TBX21, CCL3 gene
Evidence (PubMed): 24249732, 16473879, 19805038, 34531288
Leads to: step 11

Step 11. TBX21 positively regulates expression of C-C motif chemokine 3 (CCL3)
Inputs: CCL3 gene [nucleoplasm]
Outputs: CCL3(24-92) [extracellular region]
Activators (+): TBX21:CCL3 gene [nucleoplasm] (active unit: TBX21)
TBX21 directly upregulates the expression of the C-C motif chemokine 3 (CCL3) gene in T helper 1 cells (Th1 cells) (Jenner et al. 2009, inferred from mouse homologs in supplement-02 of Zhu et al. 2012). CCL3 (MIP-1alpha) is a pro-inflammatory chemokine that binds and signals through the CCR1 and CCR5 receptors (reviewed in Menten et al. 2002).
Evidence (PubMed): 23041064, 12401480, 19805038

Step 12. TBX21 and RUNX3 bind the IFNG gene
Inputs: TBX21 + RUNX3 + IFNG gene
Outputs: TBX21:RUNX3:IFNG gene
Location: nucleoplasm
TBX21 (Beima et al. 2006, Jenner et al. 2009, Henderson et al. 2021, and inferred from mouse homologs in Djuretic et al. 2007, Zhu et al. 2012) and RUNX3 (inferred from mouse homologs in Djuretic et al. 2007) bind to the upstream promoter of the interferon gamma (IFNG) gene. In mouse, Tbx21 also binds a conserved noncoding sequence region (CNS) about 22 kb upstream of the transcription start site of the Ifng gene (CNS-22), which is essential for expression of the Ifng gene in Th1 cells (Hatton et al. 2006). In mouse chromatin immunoprecipitation assays, Tbx21 is observed to bind CNS-6 6kb upstream of the Ifng transcription start site (Zhu et al 2012). A comparison between human and mouse IFNG genes indicates that TBX21 binds 4 conserved upstream sites and 3 conserved downstream sites (Kanhere et al. 2012). TBX21 and RUNX3 then enhance transcription of IFNG (Jenner et al. 2009, and inferred from mouse homologs in Szabo et al. 2000, Mullen et al. 2001, Hatton et al. 2006, Djuretic et al. 2007, Zhu et al. 2012).
Where:
  TBX21:RUNX3:IFNG gene = complex of TBX21, RUNX3, IFNG gene
Evidence (PubMed): 17195845, 11397944, 10761931, 23041064, 16473879, 23232398, 19805038, 34531288, 17070076
Leads to: step 13

Step 13. TBX21 and RUNX3 positively regulate expression of IFNG
Inputs: IFNG gene [nucleoplasm]
Outputs: IFNG [extracellular region]
Activators (+): TBX21:RUNX3:IFNG gene [nucleoplasm] (active unit: TBX21, RUNX3)
TBX21 and RUNX3 activate transcription of IFNG (inferred from mouse homologs in Szabo et al. 2000, Mullen et al. 2001, Hatton et al. 2006, Djuretic et al. 2007, Jenner et al. 2009, Zhu et al. 2012). TBX21 and RUNX3 are bound to the promoter of the interferon‑gamma (IFNG) gene (inferred from mouse homologs in Djuretic et al. 2007, Zhu et al. 2012) and TBX21 is bound to an upstream conserved noncoding sequence region (inferred from mouse homologs in Hatton et al. 2006). In mice, expression of Tbx21 is activated by T cell receptor signaling and by Ifng signaling (Lighvani et al. 2001, Afkarian et al. 2002, Zhong et al. 2025). Tbx21 both responds to Ifng and enhances expression of Ifng, forming a positive feedback loop.
Evidence (PubMed): 17195845, 12006974, 11397944, 10761931, 23041064, 39984734, 11752460, 19805038, 17070076

Step 14. TBX21 and RUNX3 bind the IL4 gene
Inputs: TBX21 + RUNX3 + IL4 gene
Outputs: TBX21:RUNX3:IL4 gene
Location: nucleoplasm
TBX21 (Jenner et al. 2009, Kanhere et al. 2012, and inferred from mouse homologs in Djuretic et al. 2007) and RUNX3 (inferred from mouse homologs in Djuretic et al. 2007, Naoe et al. 2007) bind the IL4 gene and repress its expression (Kitamura et al. 2007, Jenner et al. 2009, and inferred from mouse homologs in Djuretic et al. 2007, Zhuang et al. 2009, Zhu et al. 2012). TBX21 binds a silencer located about 2 kb downstream of the IL4 coding region named HS IV (Kanhere et al. 2012). In mouse Th1 cells, both T-bet and Runx3 bind to this Il4 silencer (Djuretic et al. 2007). IL4 is an activator of Th2 differentiation, therefore T-Bet and RUNX3 act to restrict differentiation to the Th1 cell type.
Where:
  TBX21:RUNX3:IL4 gene = complex of TBX21, RUNX3, IL4 gene
Evidence (PubMed): 17195845, 17646405, 17541280, 19689734, 23041064, 19805038, 34531288

Step 15. TBX21 binds RUNX1
Inputs: TBX21 + RUNX1
Outputs: TBX21:RUNX1
Location: nucleoplasm
TBX21 (T‑bet) binds to the RUNX1 protein, thereby preventing RUNX1 from binding the RORC gene and activating expression of RORC, a positive regulator of the differentiation of T CD4+ cells to T helper 17 cells (Th17 cells) (inferred from mouse homologs in Lazarevic et al. 2011). TBX21 thereby directs naive CD4+ T cells to differentiate into T helper 1 cells (Th1 cells) rather than Th17 cells.
Where:
  TBX21:RUNX1 = complex of TBX21, RUNX1
Evidence (PubMed): 21151104

Step 16. TBX21 positively regulates expression of Protein-tyrosine sulfotransferase 2 (TPST2)
Inputs: TPST2 gene [nucleoplasm]
Outputs: TPST2 [Golgi membrane]
Activators (+): TBX21 [nucleoplasm]
In T helper 1 cells (Th1 cells), TBX21 upregulates expression of Protein‑tyrosine sulfotransferase 2 (TPST2) (inferred from mouse homologs in Lord et al. 2005). TPST1 and/or TPST2 catalyze the sulfation of tyrosine residues in the N‑terminus of the cytokine receptor CXCR3, increasing its binding activity to some ligands (Gao et al. 2009). TPST2 also causes PSGL1 post-translational modifications required for binding activity, which is linked to the ability of Th1 cells to migrate and access inflamed skin (Pritchard et al 2019).
Evidence (PubMed): 19151743, 30846856, 23041064

Genes (13): CCL3, CXCR3, IFNG, IL12RB2, IL4, NFATC1, RUNX1, RUNX3, STAT1, STAT4, TBX21, TNF, TPST2